RANBP2: pathway-derived functional interactions
Reactome functional interaction network. Organism: Homo sapiens.

- RANBP2 acts on [activation, catalysis, same complex, shared input] KPNB1, RAN.
- RANBP2 acts on [activation, catalysis] HDAC4, KPNA1, MDM2.
- RANBP2 acts on [activation, same complex, shared input] ALYREF, CASC3, EIF4A3, MAGOH, MAGOHB, NCBP1, NCBP2, NXF1, NXF2, NXT1, POLDIP3, RBM8A, RNPS1, SRRM1, UPF3B, XPO1.
- RANBP2 acts on [activation, shared input] CDC40, CHTOP, DHX38, SARNP, SLU7, SRSF1, SRSF11, SRSF2, SRSF3, SRSF4, SRSF5, SRSF6, SRSF7, SRSF9, THOC1, THOC2, THOC3, THOC5, THOC6, THOC7, U2AF1, U2AF1L4, U2AF2, ZC3H11A.
- RANBP2 acts on [activation] CPSF1, CPSF2, CPSF3, CPSF4, DDX20, EIF4E, FIP1L1, GEMIN2, GEMIN4, GEMIN5, GEMIN6, GEMIN7, GEMIN8, HDAC1, PHAX, SLBP, SMN1, SNRPB, SNRPD1, SNRPD2, SNRPD3, SNRPE, SNRPF, SNRPG, SNUPN, SYMPK, WDR33.
- RANBP2 acts on [catalysis, same complex, same reaction, shared input] SUMO1.
- RANBP2 acts on [catalysis, same complex, shared input] AURKB, BIRC5, CDCA8, INCENP, UBE2I.
- RANBP2 acts on [catalysis, same reaction] KPNA2.
- RANBP2 acts on [catalysis, shared input] SUMO2.
- RANBP2 acts on [catalysis] AGO2, GCK, GCKR, HIKESHI, HNRNPC, HSPA1B, IPO8, KPNA3, KPNA4, KPNA5, KPNA7, PML, SP100, SUMO3, TOP2A, XPOT.
- RANBP2 inhibits (-) [inhibition] IRF3, IRF7.
- RANBP2 is acted on by [catalysis, same complex, shared input] AAAS, NDC1, NUP107, NUP133, NUP153, NUP155, NUP160, NUP188, NUP205, NUP210, NUP214, NUP35, NUP37, NUP42, NUP43, NUP50, NUP54, NUP58, NUP62, NUP85, NUP88, NUP93, NUP98, PLK1, POM121, POM121C, RAE1, SEC13, SEH1L, TPR.
- RANBP2 is acted on by [catalysis] CCNB1, CCNB2, CDK1, ESPL1, NEK6, NEK9.
- RANBP2 is functionally linked, without direction, to [same complex, same reaction, shared input] CDC42, DIAPH2.
- RANBP2 is functionally linked, without direction, to [same complex, shared input] AHCTF1, B9D2, BANF1, BUB1, BUB1B, BUB3, CDC20, CDCA5, CENPA, CENPC, CENPE, CENPF, CENPH, CENPI, CENPK, CENPL, CENPM, CENPN, CENPO, CENPP, CENPQ, CENPS, CENPT, CENPU, CKAP5, CLASP1, CLASP2, CLIP1, DSN1, DYNC1H1, DYNC1I1, DYNC1I2, DYNC1LI1, DYNC1LI2, DYNLL1, DYNLL2, EML4, ERCC6L, HMGA1, ITGB3BP, KIF18A, KIF2A, KIF2B, KIF2C, KNL1, KNTC1, MAD1L1, MAD2L1, MAPRE1, MIS12, NDC80, NDE1, NDEL1, NPM1, NSL1, NUDC, NUF2, PAFAH1B1, PDS5A, PDS5B, PMF1, PP7052, PPP1CC, PSIP1, RAD21, RANGAP1, RCC2, RPS27, SGO1, SGO2, SKA1, SKA2, SMC1A, SMC3, SPC24, SPC25, SPDL1, STAG1, STAG2, TAOK1, WAPL, ZW10, ZWILCH, ZWINT.
- RANBP2 is functionally linked, without direction, to [same reaction] GLE1, PIAS3.
- RANBP2 is inhibited by (-) [inhibition] ISG15.